beta-cubebene biosynthetic gene cluster (FunBGCs FBGC00722)

Organism: Flammulina velutipes KACC42780

Genes, in cluster order
- fla9: terpene synthase Fla9

References: PMID 38606577